Lipopolysaccharide biosynthesis in Pseudomonas aeruginosa (strain ATCC 15692 / DSM 22644 / CIP 104116 / JCM 14847 / LMG 12228 / 1C / PRS 101 / PAO1)

Class: Bacterial outer membrane biogenesis

Member: Phosphomannomutase/phosphoglucomutase, gene algC (PA5322), UniProt P26276, EC 5.4.2.2, 5.4.2.8
  alpha-D-mannose 1-phosphate = D-mannose 6-phosphate [RHEA:11140] PMID:8050998
  alpha-D-glucose 1-phosphate = alpha-D-glucose 6-phosphate [RHEA:23536] PMID:8050998
  Cofactors: Mg(2+)
  Regulation: Requires glucose 1,6-bisphosphate (G1,6P) as an activator (PubMed:11716469, PubMed:8050998). Reaction making glucose 6-phosphate is subject to substrate inhibition, reactions making mannose 1-phosphate or glucose 1-phosphate are not. 1-deoxyglucose 6-phosphate competitively inhibits glucose 1-phosphate (PubMed:11716469). Inhibited by xylose 1-phosphate (PubMed:16880541).
  Function: Highly reversible phosphoryltransferase. The phosphomannomutase activity produces a precursor for alginate polymerization, the alginate layer causes a mucoid phenotype and provides a protective barrier against host immune defenses and antibiotics. Also involved in core lipopolysaccaride (LPS) biosynthesis due to its phosphoglucomutase activity. Essential for rhamnolipid production, an exoproduct correlated with pathogenicity (PubMed:10481091). Required for biofilm production. The reaction proceeds via 2 processive phosphoryl transferase reactions; first from enzyme-phospho-Ser-108 to the substrate (generating a bisphosphorylated substrate intermediate and a dephosphorylated enzyme), a 180 degree rotation of the intermediate (probably aided by movement of domain 4), and subsequent transfer of phosphate back to the enzyme (PubMed:11716469, PubMed:16595672, PubMed:16880541, PubMed:22242625).
Member: Bifunctional polymyxin resistance protein ArnA, gene arnA (PA3554), UniProt Q9HY63, EC 2.1.2.13, 1.1.1.305
  UDP-alpha-D-glucuronate + NAD(+) = UDP-beta-L-threo-pentopyranos-4-ulose + CO2 + NADH [RHEA:24702]
  UDP-4-amino-4-deoxy-beta-L-arabinose + (6R)-10-formyltetrahydrofolate = UDP-4-deoxy-4-formamido-beta-L-arabinose + (6S)-5,6,7,8-tetrahydrofolate + H(+) [RHEA:24706]
  Function: Bifunctional enzyme that catalyzes the oxidative decarboxylation of UDP-glucuronic acid (UDP-GlcUA) to UDP-4-keto-arabinose (UDP-Ara4O) and the addition of a formyl group to UDP-4-amino-4-deoxy-L-arabinose (UDP-L-Ara4N) to form UDP-L-4-formamido-arabinose (UDP-L-Ara4FN). The modified arabinose is attached to lipid A and is required for resistance to polymyxin and cationic antimicrobial peptides.
  Evidence for the pathway: by sequence model
Member: UDP-4-amino-4-deoxy-L-arabinose--oxoglutarate aminotransferase, gene arnB (PA3552), UniProt Q9HY65, EC 2.6.1.87
  UDP-4-amino-4-deoxy-beta-L-arabinose + 2-oxoglutarate = UDP-beta-L-threo-pentopyranos-4-ulose + L-glutamate [RHEA:24710]
  Cofactors: pyridoxal 5'-phosphate
  Evidence for the pathway: by sequence model
Member: Undecaprenyl-phosphate 4-deoxy-4-formamido-L-arabinose transferase, gene arnC (PA3553), UniProt Q9HY64, EC 2.4.2.53
  UDP-4-deoxy-4-formamido-beta-L-arabinose + di-trans,octa-cis-undecaprenyl phosphate = 4-deoxy-4-formamido-alpha-L-arabinopyranosyl di-trans,octa-cis-undecaprenyl phosphate + UDP [RHEA:27722]
  Location: Cell inner membrane; Multi-pass membrane protein
  Function: Catalyzes the transfer of 4-deoxy-4-formamido-L-arabinose from UDP to undecaprenyl phosphate. The modified arabinose is attached to lipid A and is required for resistance to polymyxin and cationic antimicrobial peptides.
  Evidence for the pathway: by sequence model
Member: Probable 4-deoxy-4-formamido-L-arabinose-phosphoundecaprenol deformylase ArnD, gene arnD (PA3555), UniProt Q9HY62, EC 3.5.1.n3
  4-deoxy-4-formamido-alpha-L-arabinopyranosyl di-trans,octa-cis-undecaprenyl phosphate + H2O = 4-amino-4-deoxy-alpha-L-arabinopyranosyl di-trans,octa-cis-undecaprenyl phosphate + formate [RHEA:27734]
  Evidence for the pathway: by sequence model
Member: Probable 4-amino-4-deoxy-L-arabinose-phosphoundecaprenol flippase subunit ArnE, gene arnE (PA3557), UniProt Q9HY60
  Location: Cell inner membrane; Multi-pass membrane protein
  Function: Translocates 4-amino-4-deoxy-L-arabinose-phosphoundecaprenol (alpha-L-Ara4N-phosphoundecaprenol) from the cytoplasmic to the periplasmic side of the inner membrane.
  Evidence for the pathway: by sequence model
Member: Probable 4-amino-4-deoxy-L-arabinose-phosphoundecaprenol flippase subunit ArnF, gene arnF (PA3558), UniProt Q9HY59
  Location: Cell inner membrane; Multi-pass membrane protein
  Function: Translocates 4-amino-4-deoxy-L-arabinose-phosphoundecaprenol (alpha-L-Ara4N-phosphoundecaprenol) from the cytoplasmic to the periplasmic side of the inner membrane.
  Evidence for the pathway: by sequence model
Member: GDP-mannose 4,6-dehydratase, gene gmd (PA5453), UniProt Q51366, EC 4.2.1.47
  GDP-alpha-D-mannose = GDP-4-dehydro-alpha-D-rhamnose + H2O [RHEA:23820] PMID:14739333
  Cofactors: NADP(+)
  Evidence for the pathway: experimental (PMID:8548534)
Member: 2-dehydro-3-deoxyphosphooctonate aldolase, gene kdsA (PA3636), UniProt Q9ZFK4, EC 2.5.1.55
  D-arabinose 5-phosphate + phosphoenolpyruvate + H2O = 3-deoxy-alpha-D-manno-2-octulosonate-8-phosphate + phosphate [RHEA:14053]
  Location: Cytoplasm
Member: 3-deoxy-manno-octulosonate cytidylyltransferase, gene kdsB (PA2979), UniProt Q9HZM5, EC 2.7.7.38
  3-deoxy-alpha-D-manno-oct-2-ulosonate + CTP = CMP-3-deoxy-beta-D-manno-octulosonate + diphosphate [RHEA:23448]
  Location: Cytoplasm
  Function: Activates KDO (a required 8-carbon sugar) for incorporation into bacterial lipopolysaccharide in Gram-negative bacteria.
  Evidence for the pathway: by sequence model
Member: Arabinose 5-phosphate isomerase KdsD, gene kdsD (PA4457), UniProt Q9HVW0, EC 5.3.1.13
  D-arabinose 5-phosphate = D-ribulose 5-phosphate [RHEA:23104] PMID:21337483
  Function: Involved in the biosynthesis of 3-deoxy-D-manno-octulosonate (KDO), a unique 8-carbon sugar component of lipopolysaccharides (LPSs). Catalyzes the reversible aldol-ketol isomerization between D-ribulose 5-phosphate (Ru5P) and D-arabinose 5-phosphate (A5P).
Member: dTDP-4-dehydrorhamnose 3,5-epimerase, gene rmlC (PA5164), UniProt Q9HU21, EC 5.1.3.13
  dTDP-4-dehydro-6-deoxy-alpha-D-glucose = dTDP-4-dehydro-beta-L-rhamnose [RHEA:16969] PMID:17046787
  Evidence for the pathway: by similarity
Member: UDP-glucose 6-dehydrogenase, gene udg (PA2022), UniProt O86422, EC 1.1.1.22
  UDP-alpha-D-glucose + 2 NAD(+) + H2O = UDP-alpha-D-glucuronate + 2 NADH + 3 H(+) [RHEA:23596]
Member: O-antigen ligase, gene waaL (PA4999), UniProt Q9HUG6, EC 2.4.99.26
  a lipid-linked O antigen + a lipid A-core oligosaccharide = a lipopolysaccharide + a polyisoprenyl diphosphate. PMID:15838026, PMID:17697256, PMID:30047569
  Regulation: Activity does not require ATP and magnesium ions.
  Location: Cell inner membrane; Multi-pass membrane protein
  Function: Transferase involved in the biosynthesis of the lipopolysaccharide (LPS) (PubMed:15838026, PubMed:17697256, PubMed:30047569). Catalyzes the transfer of a polymerized O-antigen molecule from its polyprenyl diphosphate membrane anchor to a terminal sugar of the lipid A-core oligosaccharide, finalizing the biosynthesis of the lipopolysaccharide (PubMed:15838026, PubMed:17697256, PubMed:30047569). Required for the attachment of both A-band and B-band O-antigens, two forms of O-antigen produced by P.aeruginosa, onto the lipid A-core receptors (PubMed:15838026, PubMed:17697256). Important for cell wall integrity and motility of the bacteria (PubMed:15838026).
  Evidence for the pathway: experimental (PMID:15838026, PMID:17697256)
